MNXR96375: Production of sebacoylcarnitine

Reaction: (R)-carnitine + H(+) + decanedioyl-CoA = O-sebacoylcarnitine + CoA
Mass and charge balanced.
Compounds:
- (R)-carnitine (MNXM1105737; chebi:16347), C7H15NO3, charge 0, SMILES C[N+](C)(C)C[C@H](O)CC(=O)[O-]
- H(+) (MNXM1; mnx:PROTON), H, charge 1, SMILES [H+]
- decanedioyl-CoA (MNXM726242; chebi:76316), C31H47N7O19P3S, charge -5, SMILES CC(C)(COP(=O)([O-])OP(=O)([O-])OC[C@H]1O[C@@H](N2C=NC3=C2N=CN=C3N)[C@H](O)[C@@H]1OP(=O)([O-])[O-])[C@@H](O)C(=O)NCCC(=O)NCCSC(=O)CCCCCCCCC(=O)[O-]
- O-sebacoylcarnitine (MNXM158937; chebi:73057), C17H31NO6, charge 0, SMILES C[N+](C)(C)CC(CC(=O)[O-])OC(=O)CCCCCCCCC(=O)O
- CoA (MNXM727276; chebi:57287), C21H32N7O16P3S, charge -4, SMILES CC(C)(COP(=O)([O-])OP(=O)([O-])OC[C@H]1O[C@@H](N2C=NC3=C2N=CN=C3N)[C@H](O)[C@@H]1OP(=O)([O-])[O-])[C@@H](O)C(=O)NCCC(=O)NCCS

The same reaction in each source database:
- BiGG C10DCc (Production of sebacoylcarnitine): Coenzyme A + Sebacoyl carnitine; decanedioyl carnitin = L-Carnitine + Sebacoyl Coenzyme A
- BiGG SEBCOACROT (Production of sebacoyl carnitine): Coenzyme A + Sebacoyl carnitine; decanedioyl carnitin = L-Carnitine + Sebacoyl Coenzyme A
